Reaction pattern (SMIRKS) and its reactant and product patterns
[#8:12]([H])-[c:7]1[c:6][c:5][c:4](-[$([N]([H])([H])),$([N+](-[O-])=O):13])[c:3][c:2]1-[#6:1](-[#8-:9])=[O:8]
[#8-:12]-[#6:7](=O)\[#6:6]=[#6:5]/[#6:4](/[$([N]([H])([H])),$([N+](-[O-])=O):13])=[#6:3]\[#6:2](=O)-[#6:1](-[#8-:9])=[O:8]

Rule 2-Hydroxy-5-aminobenzoate derivate + Hydroxy-2-naphthoate + 2-Hydroxy-5-nitrobenzoate derivative > 4-Amino-6-oxohepta-2,4-dienedioate derivative + 6-Carboxy-2,4-dien-2-oxoproponate benzyl derivative + 4-Nitro-6-oxohepta-2,4-dienedioate derivative: [#8:12]([H])-[c:7]1[c:6][c:5][c:4](-[$([N]([H])([H])),$([N+](-[O-])=O):13])[c:3][c:2]1-[#6:1](-[#8-:9])=[O:8]>>[#8-:12]-[#6:7](=O)\[#6:6]=[#6:5]/[#6:4](/[$([N]([H])([H])),$([N+](-[O-])=O):13])=[#6:3]\[#6:2](=O)-[#6:1](-[#8-:9])=[O:8]